Pathway: NAD(+) biosynthesis
Organism: Parabacteroides distasonis (strain ATCC 8503 / DSM 20701 / CIP 104284 / JCM 5825 / NCTC 11152)

Class: Cofactor biosynthesis

Sub-pathway: deamido-NAD(+) from nicotinate D-ribonucleotide
Step 1 of 1: Probable nicotinate-nucleotide adenylyltransferase, gene nadD (BDI_0155), UniProt A6L8D1, EC 2.7.7.18
  nicotinate beta-D-ribonucleotide + ATP + H(+) = deamido-NAD(+) + diphosphate [RHEA:22860]
  Evidence for the pathway: by sequence model
